Organism: Rickettsia felis (strain ATCC VR-1525 / URRWXCal2) (Rickettsia azadi)

Member: 3-deoxy-D-manno-octulosonic acid transferase, gene waaA (RF_0072), UniProt Q4UND5, EC 2.4.99.12
  lipid IVA (E. coli) + CMP-3-deoxy-beta-D-manno-octulosonate = alpha-Kdo-(2->6)-lipid IVA (E. coli) + CMP + H(+) [RHEA:28066]
  Location: Cell inner membrane; Single-pass membrane protein; Cytoplasmic side
  Function: Involved in lipopolysaccharide (LPS) biosynthesis. Catalyzes the transfer of 3-deoxy-D-manno-octulosonate (Kdo) residue(s) from CMP-Kdo to lipid IV(A), the tetraacyldisaccharide-1,4'-bisphosphate precursor of lipid A.

Pathway: LPS core biosynthesis (bacterial outer membrane biogenesis) in Rickettsia felis (strain ATCC VR-1525 / URRWXCal2) (Rickettsia azadi).
